Reaction: UTP + Reduced flavodoxin = dUTP + Oxidized flavodoxin + H2O
Not balanced or not checked.

The same reaction in each source database:
- ModelSEED: UTP + 2 H+ + Reduced flavodoxin = H2O + dUTP + Oxidized flavodoxin

Names: RXN0-724; rxn1439_g; rxn1439_c

Source identifiers: ModelSEED rxn32887, ModelSEED rxn32888
MetaNetX MNXR180225
